A pathway curated in 1 organisms.

Members:
- 2-hydroxy-6-oxo-6-(2'-aminophenyl)hexa-2,4-dienoic acid hydrolase (EC 3.7.1.13), 1 protein: (2E,4E)-6-(2-aminophenyl)-2-hydroxy-6-oxohexa-2,4-dienoate + H2O = (2E)-2-hydroxypenta-2,4-dienoate + anthranilate + H(+)

Pathway: carbazole degradation (xenobiotic degradation).
